Organism: Roseiflexus sp. (strain RS-1)

Member: Glucose-6-phosphate isomerase, gene pgi (RoseRS_4356), UniProt A5V1D8, EC 5.3.1.9
  alpha-D-glucose 6-phosphate = beta-D-fructose 6-phosphate [RHEA:11816]
  Location: Cytoplasm
  Evidence for the pathway: by sequence model
Member: Triosephosphate isomerase, gene tpiA (RoseRS_3813), UniProt A5UZW4, EC 5.3.1.1
  D-glyceraldehyde 3-phosphate = dihydroxyacetone phosphate [RHEA:18585]
  Location: Cytoplasm
  Function: Involved in the gluconeogenesis. Catalyzes stereospecifically the conversion of dihydroxyacetone phosphate (DHAP) to D-glyceraldehyde-3-phosphate (G3P).
  Evidence for the pathway: by sequence model

Pathway: gluconeogenesis (carbohydrate biosynthesis) in Roseiflexus sp. (strain RS-1).
